Organism: Streptococcus pneumoniae serotype 19F (strain G54)

Member: Probable tRNA sulfurtransferase, gene thiI (SPG_0806), UniProt B5E3Y2, EC 2.8.1.4
  [ThiI sulfur-carrier protein]-S-sulfanyl-L-cysteine + a uridine in tRNA + 2 reduced [2Fe-2S]-[ferredoxin] + ATP + H(+) = [ThiI sulfur-carrier protein]-L-cysteine + a 4-thiouridine in tRNA + 2 oxidized [2Fe-2S]-[ferredoxin] + AMP + diphosphate [RHEA:24176]
  [ThiS sulfur-carrier protein]-C-terminal Gly-Gly-AMP + S-sulfanyl-L-cysteinyl-[cysteine desulfurase] + AH2 = [ThiS sulfur-carrier protein]-C-terminal-Gly-aminoethanethioate + L-cysteinyl-[cysteine desulfurase] + A + AMP + 2 H(+) [RHEA:43340]
  Location: Cytoplasm
  Function: Catalyzes the ATP-dependent transfer of a sulfur to tRNA to produce 4-thiouridine in position 8 of tRNAs, which functions as a near-UV photosensor. Also catalyzes the transfer of sulfur to the sulfur carrier protein ThiS, forming ThiS-thiocarboxylate. This is a step in the synthesis of thiazole, in the thiamine biosynthesis pathway. The sulfur is donated as persulfide by IscS.
  Evidence for the pathway: by sequence model

Sub-pathway: 4-methyl-5-(2-phosphoethyl)-thiazole from 5-(2-hydroxyethyl)-4-methylthiazole
Step 1 of 1: Hydroxyethylthiazole kinase 1, gene thiM1 (SPG_0650), UniProt B5E320, EC 2.7.1.50
  5-(2-hydroxyethyl)-4-methylthiazole + ATP = 4-methyl-5-(2-phosphooxyethyl)-thiazole + ADP + H(+) [RHEA:24212]
  Cofactors: Mg(2+)
  Evidence for the pathway: by sequence model
Step 1 of 1: Hydroxyethylthiazole kinase 2, gene thiM2 (SPG_0657), UniProt B5E327, EC 2.7.1.50
  5-(2-hydroxyethyl)-4-methylthiazole + ATP = 4-methyl-5-(2-phosphooxyethyl)-thiazole + ADP + H(+) [RHEA:24212]
  Cofactors: Mg(2+)
  Function: Catalyzes the phosphorylation of the hydroxyl group of 4-methyl-5-beta-hydroxyethylthiazole (THZ).
  Evidence for the pathway: by sequence model

Pathway: thiamine diphosphate biosynthesis (cofactor biosynthesis) in Streptococcus pneumoniae serotype 19F (strain G54).
